Pathway: polypeptide chain elongation
Organism: Rhizobium etli (strain ATCC 51251 / DSM 11541 / JCM 21823 / NBRC 15573 / CFN 42)

Class: Protein biosynthesis

Member: Elongation factor P, gene efp (RHE_CH04040), UniProt Q2K302
  Location: Cytoplasm
  Function: Involved in peptide bond synthesis. Stimulates efficient translation and peptide-bond synthesis on native or reconstituted 70S ribosomes in vitro. Probably functions indirectly by altering the affinity of the ribosome for aminoacyl-tRNA, thus increasing their reactivity as acceptors for peptidyl transferase.
  Evidence for the pathway: by sequence model
